Guanylate cyclase soluble subunit alpha-3 (gene GUCY1A3, UniProt Q02108, HMDBP01068, locus 4q31.1-q31.2); also called GCS-alpha-1, GCS-alpha-3, Soluble guanylate cyclase large subunit

Organism: Homo sapiens
EC: 4.6.1.2
Location: Cytoplasm
General function: Involved in phosphorus-oxygen lyase activity
Domains: Guanylate_cyc (PF00211), HNOB (PF07700), HNOBA (PF07701)

Reactions
reaction R00434 (experimental data)

Associated metabolites
Guanosine triphosphate; Magnesium; Manganese; Pyrophosphate; Cyclic GMP; Phosphate

Pathways
Circadian entrainment (map04713); Gap junction (map04540); Long-term depression (map04730); Purine metabolism (map00230); Salivary secretion (map04970); Vascular smooth muscle contraction (map04270)

Gene Ontology
Biological process: response to defense-related host nitric oxide production; response to organic cyclic compound; regulation of blood pressure; positive regulation of cGMP biosynthetic process; response to herbicide; blood coagulation; blood circulation; relaxation of vascular smooth muscle; nitric oxide mediated signal transduction
Cellular component: guanylate cyclase complex, soluble
Function: guanylate cyclase activity; ion binding; phosphorus-oxygen lyase activity; cyclase activity; cation binding; lyase activity; iron ion binding; heme binding; transition metal ion binding; catalytic activity; binding; metal ion binding
Molecular function: heme binding; GTP binding; guanylate cyclase activity; receptor activity
Process: nitrogen compound metabolic process; nucleobase, nucleoside, nucleotide and nucleic acid metabolic process; intracellular signaling pathway; cellular nitrogen compound metabolic process; signaling; metabolic process; signaling pathway; cyclic nucleotide biosynthetic process; nucleoside monophosphate metabolic process; nucleobase, nucleoside and nucleotide metabolic process; nucleoside phosphate metabolic process; nucleotide metabolic process; cgmp biosynthetic process; purine nucleotide biosynthetic process; purine nucleotide metabolic process; nucleoside monophosphate biosynthetic process

References
PMID 15489334, PMID 1352257, PMID 9742212